Ortholog: phosphoribosylglycinamide/phosphoribosylaminoimidazolecarboxamide formyltransferase
KEGG ortholog K01492
Symbol: purNH
EC: 2.1.2.2, 2.1.2.3

## Reactions catalysed
10-Formyltetrahydrofolate + 5'-Phosphoribosylglycinamide <=> Tetrahydrofolate + 5'-Phosphoribosyl-N-formylglycinamide (R04325)
5'-Phosphoribosylglycinamide + 5,10-Methenyltetrahydrofolate + H2O <=> 5'-Phosphoribosyl-N-formylglycinamide + Tetrahydrofolate (R04326)
10-Formyltetrahydrofolate + 1-(5'-Phosphoribosyl)-5-amino-4-imidazolecarboxamide <=> Tetrahydrofolate + 1-(5'-Phosphoribosyl)-5-formamido-4-imidazolecarboxamide (R04560)

## Pathways
Purine metabolism (map00230)
One carbon pool by folate (map00670)
Metabolic pathways (map01100)
Biosynthesis of secondary metabolites (map01110)

## Modules
De novo purine biosynthesis, PRPP + glutamine => IMP (M00048)

## Functional classification
Enzymes > 2. Transferases > 2.1  Transferring one-carbon groups > 2.1.2  Hydroxymethyl-, formyl- and related transferases > 2.1.2.2  phosphoribosylglycinamide formyltransferase 1
Enzymes > 2. Transferases > 2.1  Transferring one-carbon groups > 2.1.2  Hydroxymethyl-, formyl- and related transferases > 2.1.2.3  phosphoribosylaminoimidazolecarboxamide formyltransferase

## Cross-references
COG: COG0299 COG0138
GO: 0004644 0004643

## References
Falb M et al. Metabolism of halophilic archaea. Extremophiles 12:177-96 (2008) doi:10.1007/s00792-008-0138-x
